Pathway figure: Proposed schematic showing targets of SA transcriptional regulation of insulin signaling pathway
Paper: N-Acetylneuraminic Acid Supplementation Prevents High Fat Diet-Induced Insulin Resistance in Rats through Transcriptional and Nontranscriptional Mechanisms. Zhang Yida, et al. Biomed Res Int. 2015;2015:602313. PMC4673348, Figure 5
Text mining of the figure suggests these Homo sapiens genes: KCNJ11, INSR, IRS2, MTOR, PRKCZ, GCK

Caption: Proposed schematic showing targets of SA transcriptional regulation of insulin signaling pathway. SA prevents insulin resistance in HFD-fed rats by influencing the transcriptional regulation of multiple genes. Gck: glucokinase; Iκbkβ: inhibitor of kappa light polypeptide gene enhancer in B-cells, kinase beta; IRS: insulin receptor substrate; KCNJ11: potassium inwardly rectifying channel, subfamily J, member 11; Mapk: mitogen-activated protein kinase; mTOR: mammalian target of rapamycin; Pi3k: phosphoinositide-3-kinase; Pk: pyruvate kinase; and Prkcz: protein kinase C, zeta.
